Glycan: (GlcNAc)2 (*)2
KEGG glycan G12115

## Properties
Composition: (GlcNAc)2 (*)2

## Cross-references
CCSD
GlyTouCan: G75028FU
JCGGDB: JCGG-STR029376
